EC 2.4.1.365: protopanaxadiol-type ginsenoside-3-O-glucoside 2''-O-glucosyltransferase (BRENDA)
Synonyms: UDP-glycosyltransferase, UGT94Q2
BRENDA pathways: ginsenoside metabolism
MetaCyc pathways: ginsenosides biosynthesis

Protein:
- UGT29 (A0A0A6ZFY4); Panax ginseng [Lu 2018, Li 2016, Jung 2014]

Natural substrates and products:
- UDP-alpha-D-glucose + (20S)-ginsenoside Rh2 -> UDP + (20S)-ginsenoside Rg3; Panax ginseng [Lu 2018, Li 2016, Jung 2014]
- UDP-alpha-D-glucose + ginsenoside F2 -> UDP + ginsenoside Rd; Panax ginseng [Lu 2018, Li 2016, Jung 2014]

Substrates and products:
- the enzyme glucosylates the C3-O-glucoside of both (20S)-ginsenoside Rh2 and ginsenoside F2, but not the C20-O-glucoside of ginsenoside C-K and ginsenoside F2, also displaying strong substrate specificity and regioselectivity; Panax ginseng [Jung 2014]

KM:
- 0.188 mM for ginsenoside F2 (at pH 8.0 and 35°C); Panax ginseng [Jung 2014]
- 0.311 mM for (20S)-ginsenoside Rh2 (at pH 8.0 and 35°C); Panax ginseng [Jung 2014]

kcat:
- 0.41 s-1 for ginsenoside F2 (at pH 8.0 and 35°C); Panax ginseng [Jung 2014]
- 8.6 s-1 for (20S)-ginsenoside Rh2 (at pH 8.0 and 35°C); Panax ginseng [Jung 2014]

kcat/KM:
- 2.183 mM-1 s-1 for ginsenoside F2 (at pH 8.0 and 35°C); Panax ginseng [Jung 2014]
- 27.683 mM-1 s-1 for (20S)-ginsenoside Rh2 (at pH 8.0 and 35°C); Panax ginseng [Jung 2014]

Function:
- metabolism (the enzyme is involved in the biosynthesis of ginsenosides); Panax ginseng [Li 2016]

Expression:
- up-regulated (treatment with 200 mg/l elicitors from mycelium of Aspergillus niger significantly up-regulates the gene expression of the enzyme); Panax ginseng [Li 2016]

Source tissue:
- leaf; Panax ginseng [Jung 2014]
- root (adventitious root); Panax ginseng [Li 2016]
- root (highest expression); Panax ginseng [Jung 2014]

Cloning:
- expressed in Escherichia coli BL21-CodonPlus (DE3)-RIL cells and in Saccharomyces cerevisiae; Panax ginseng [Jung 2014]

Purification:
- glutathione-Sepharose column chromatography; Panax ginseng [Jung 2014]

Names used:
- UDP-glycosyltransferase; Panax ginseng [Li 2016]
- UGT94Q2; Panax ginseng [Lu 2018, Li 2016, Jung 2014]

References:
[Lu 2018] Lu, J.; Li, J.; Wang, S.; Yao, L.; Liang, W.; Wang, J.; Gao, W. Advances in ginsenoside biosynthesis and metabolic regulation (2018), Biotechnol. Appl. Biochem., 65, 514-522 .
[Li 2016] Li, J.; Liu, S.; Wang, J.; Li, J.; Liu, D.; Li, J.; Gao, W. Fungal elicitors enhance ginsenosides biosynthesis, expression of functional genes as well as signal molecules accumulation in adventitious roots of Panax ginseng C. A. Mey (2016), J. Biotechnol., 239, 106-114 .
[Jung 2014] Jung, S.; Kim, W.; Park, S.; Jeong, J.; Park, M.; Lim, S.; Lee, Y.; Im, W.; Lee, J.; Choi, G.; Kim, S. Two ginseng UDP-glycosyltransferases synthesize ginsenoside Rg 3 and Rd (2014), Plant Cell Physiol., 55, 2177-2188 .